Data on one enzyme class from the literature (BRENDA)
Reaction: (S)-(2,4-dichlorophenoxy)propanoate + 2-oxoglutarate + O2 = 2,4-Dichlorophenol + pyruvate + succinate + CO2

Müller, T.A.; Fleischmann, T.; van der Meer, J.R.; Kohler, H.P. Purification and characterization of two enantioselective alpha-ketoglutarate-dependent dioxygenases, RdpA and SdpA, from Sphingomonas herbicidovorans MH (2006), Appl. Environ. Microbiol., 72, 4853-4861.
Organisms: Sphingobium herbicidovorans
Natural substrates and products: (R)-(2,4-dichlorophenoxy)propanoate + 2-oxoglutarate + O2 -> 2,4-dichlorophenol + pyruvate + succinate + CO2 (i.e. (S)-dichlorprop, the enzyme is involved in the degradation of phenoxyalkanoic acid herbicides in Sphingomonas herbicidovorans MH. SdpA activity is completely absent in the absence of 2-oxoglutarate); (R)-2-(4-chloro-2-methylphenoxy)propanoate + 2-oxoglutarate + O2 -> 2-methyl-4-chlorophenol + pyruvate + succinate + CO2 (i.e. (S)-mecoprop, the enzyme is involved in the degradation of phenoxyalkanoic acid herbicides in Sphingomonas herbicidovorans MH. SdpA activity is completely absent in the absence of 2-oxoglutarate)
Substrates and products: (S)-(2,4-dichlorophenoxy)propanoate + 2-oxoglutarate + O2 -> 2,4-dichlorophenol + pyruvate + succinate + CO2 (i.e. (S)-dichlorprop. SdpA is specific for the (S) enantiomer); (S)-2-(4-chloro-2-methylphenoxy)propanoate + 2-oxoglutarate + O2 -> 4-chloro-2-methylphenol + pyruvate + succinate + CO2 (i.e. (S)-mecoprop. SdpA is specific for the (S) enantiomer. The enzyme is specific for 2-oxoglutarate. Low levels of activity (1.9%) in presence of 2-oxoadipate. No activity with oxaloacetate, 2-oxobutyrate, and 2-oxovalerate)
Metals and ions: Fe2+ (ferrous iron is necessary for activity of the enzyme and other divalent cations could not replace it)
Activators (+): ascorbate (slightly reduced in the absence of ascorbate)
Inhibitors (-): (S)-2-(2,4-dichlorophenoxy)propanoate (slight inhibition); (S)-2-(4-chloro-2-methylphenoxy)propanoate (slight inhibition)
KM: 0.0196 mM for 2-oxoglutarate (pH 6.8, 30°C); 0.132 mM for (S)-2-(4-chloro-2-methylphenoxy)propanoate (pH 6.8, 30°C); 0.159 mM for O2 (pH 6.8, 30°C, above 0.23 mM); 0.495 mM for (S)-(2,4-dichlorophenoxy)propanoate (pH 6.8, 30°C)
Function: physiological function (the enzyme is involved in the degradation of phenoxyalkanoic acid herbicides in Sphingomonas herbicidovorans MH)
Subunits: monomer (1 * 32000, SDS-PAGE); monomer (1 * 33700, calculated from sequence)
Molecular weight: 32000 Da (gel filtration); 33700 Da (1 * 33700, calculated from sequence)
pH optimum: 6.5
pH range: 6-7.5 (pH 6.0: about 30% of maximal activity, pH 7.5: about 50% of maximal activity)
Temperature optimum: 35-40 °C
Temperature range: 20-45 °C (20°C: about 40% of maximal activity, 35-40°C: optimal activity)
Thermal stability: 22 °C (stable for several hours)
Stability: storage on ice and freeze-thaw cycles reduce the activity to about 80% of the original activity
Storage: 4°C, 3 days, less than 10% loss of activity
Cloning: expressed as His6-tagged fusion protein from Escherichia coli BL21(DE3)(pLysS)

Paulin, M.M.; Nicolaisen, M.H.; Sorensen, J. Abundance and expression of enantioselective rdpA and sdpA dioxygenase genes during degradation of the racemic herbicide (R,S)-2-(2,4-dichlorophenoxy)propionate in soil (2010), Appl. Environ. Microbiol., 76, 2873-2883.
Organisms: Sphingobium herbicidovorans
Natural substrates and products: (S)-(2,4-dichlorophenoxy)propanoate + 2-oxoglutarate + O2 -> 2,4-dichlorophenol + pyruvate + succinate + CO2 (the enzyme catalyzes the initial step of microbial degradation of the chiral herbicide (R,S)-2-(2,4-dichlorophenoxy)propionate (R,S-dichlorprop))
Substrates and products: (S)-(2,4-dichlorophenoxy)propanoate + 2-oxoglutarate + O2 -> 2,4-dichlorophenol + pyruvate + succinate + CO2 (i.e. (S)-dichlorprop)
Expression: up-regulated (rdpA and sdpA gene expression is constitutive at a basal level but is induced in response to (R,S)-dichlorprop degradation under in situ conditions)
Cloning: expression of sdpA in Delftia acidovorans

Westendorf, A.; Benndorf, D.; Müller, R.H.; Babel, W. The two enantiospecific dichlorprop/alpha-ketoglutarate-dioxygenases from Delftia acidovorans MC1 - protein and sequence data of RdpA and SdpA (2002), Microbiol. Res., 157, 317-322.
Organisms: Delftia acidovorans, Delftia acidovorans MC1
Natural substrates and products: (S)-(2,4-dichlorophenoxy)propanoate + 2-oxoglutarate + O2 -> 2,4-dichlorophenol + pyruvate + succinate + CO2 (i.e. (S)-dichlorprop, the enzyme is involved in degrading the chiral herbicides (RS)-2-(2,4-dichlorophenoxy)propionate (dichlorprop) and (RS)-2-(4-chloro-2-methylphenoxy)propionate (mecoprop). SdpA is highly specific for the cleavage of the S-configuration of dichlorprop and mecoprop) [Delftia acidovorans, Delftia acidovorans MC1]; (S)-2-(4-chloro-2-methylphenoxy)propanoate + 2-oxoglutarate + O2 -> 4-chloro-2-methylphenol + pyruvate + succinate + CO2 (i.e. (S)-mecoprop, the enzyme is involved in degrading the chiral herbicides (RS)-2-(2,4-dichlorophenoxy)propionate (dichlorprop) and (RS)-2-(4-chloro-2-methylphenoxy)propionate (mecoprop). SdpA is highly specific for the cleavage of the S-configuration of dichlorprop and mecoprop) [Delftia acidovorans, Delftia acidovorans MC1]
Subunits: monomer (1 * 32000, SDS-PAGE) [Delftia acidovorans]
Molecular weight: 23700 Da (gel filtration) [Delftia acidovorans]; 32000 Da (1 * 32000, SDS-PAGE) [Delftia acidovorans]
pI: 6.2-6.3 (isoelectric focusing) [Delftia acidovorans]

Müller, T.A.; Zavodszky, M.I.; Feig, M.; Kuhn, L.A.; Hausinger, R.P. Structural basis for the enantiospecificities of R- and S-specific phenoxypropionate/alpha-ketoglutarate dioxygenases (2006), Protein Sci., 15, 1356-1368.
Organisms: Sphingobium herbicidovorans
Substrates and products: (S)-(2,4-dichlorophenoxy)propanoate + 2-oxoglutarate + O2 -> 2,4-dichlorophenol + pyruvate + succinate + CO2 (i.e. (S)-dichlorprop. RdpA exclusively transforms the (S)-enantiomer of dichlorprop); (S)-2-(4-chloro-2-methylphenoxy)propanoate + 2-oxoglutarate + O2 -> 4-chloro-2-methylphenol + pyruvate + succinate + CO2 (i.e. (S)-mecoprop. RdpA exclusively transforms the (S)-enantiomer of mecoprop); construction of homology models of SdpA and RdpA from Sphingomonas herbicidovorans MH and the use of docking to identify residues likely to be involved in herbicide binding
KM: 0.091 mM for (S)-2-(4-chloro-2-methylphenoxy)propanoate (pH 6.8, 30°C, mutant enzyme E69A); 0.161 mM for (S)-2-(4-chloro-2-methylphenoxy)propanoate (pH 6.8, 30°C, wild-type enzyme); 1.1 mM for (S)-2-(4-chloro-2-methylphenoxy)propanoate (pH 6.8, 30°C, mutant enzyme G97I/N98G); 2.5 mM for (S)-2-(4-chloro-2-methylphenoxy)propanoate (pH 6.8, 30°C, mutant enzyme R207A); 2.9 mM for (S)-2-(4-chloro-2-methylphenoxy)propanoate (pH 6.8, 30°C, mutant enzyme H208A)
kcat: 0.35 s-1 for (S)-2-(4-chloro-2-methylphenoxy)propanoate (pH 6.8, 30°C, mutant enzyme H208A); 0.7 s-1 for (S)-2-(4-chloro-2-methylphenoxy)propanoate (pH 6.8, 30°C, mutant enzyme G97I/N98G); 3.97 s-1 for (S)-2-(4-chloro-2-methylphenoxy)propanoate (pH 6.8, 30°C, mutant enzyme R207A); 4 s-1 for (S)-2-(4-chloro-2-methylphenoxy)propanoate (pH 6.8, 30°C, mutant enzyme E69A); 16.83 s-1 for (S)-2-(4-chloro-2-methylphenoxy)propanoate (pH 6.8, 30°C, wild-type enzyme)
kcat/KM: 0.12 mM-1 s-1 for (S)-2-(4-chloro-2-methylphenoxy)propanoate (pH 6.8, 30°C, mutant enzyme H208A); 0.64 mM-1 s-1 for (S)-2-(4-chloro-2-methylphenoxy)propanoate (pH 6.8, 30°C, mutant enzyme G97I/N98G); 1.59 mM-1 s-1 for (S)-2-(4-chloro-2-methylphenoxy)propanoate (pH 6.8, 30°C, mutant enzyme R207A); 93.96 mM-1 s-1 for (S)-2-(4-chloro-2-methylphenoxy)propanoate (pH 6.8, 30°C, mutant enzyme E69A); 104.5 mM-1 s-1 for (S)-2-(4-chloro-2-methylphenoxy)propanoate (pH 6.8, 30°C, wild-type enzyme)
Variants: E69A (exhibits 30.8% of wild-type enzyme activity with (S)-2-(4-chloro-2-methylphenoxy)propanoate. kcat/Km is 42% compared to the wild-type value); G97I/N98G (exhibits 3.8% of wild-type enzyme activity with (S)-2-(4-chloro-2-methylphenoxy)propanoate. kcat/Km is 0.6% compared to the wild-type value); G97N/N98G (exhibits 0.3% of wild-type enzyme activity with (S)-2-(4-chloro-2-methylphenoxy)propanoate); H208A (exhibits about 1.4% of wild-type enzyme activity with (S)-2-(4-chloro-2-methylphenoxy)propanoate. kcat/Km is 0.1% compared to the wild-type value); H272A (exhibits about 1.2% of wild-type enzyme activity with (S)-2-(4-chloro-2-methylphenoxy)propanoate); Q162F (exhibits about 4.8% of wild-type enzyme activity with (S)-2-(4-chloro-2-methylphenoxy)propanoate); R207A (exhibits about 17.3% of wild-type enzyme activity with (S)-2-(4-chloro-2-methylphenoxy)propanoate. kcat/Km is 2% compared to the wild-type value); R207V (exhibits about 2.8% of wild-type enzyme activity with (S)-2-(4-chloro-2-methylphenoxy)propanoate); R274A (inactive mutant enzyme)
pH optimum: 6.8 (assay at)
Temperature optimum: 30 °C (assay at)

Enzyme: EC 1.14.11.43: (S)-dichlorprop dioxygenase (2-oxoglutarate).
Class: Oxidoreductases > Acting on paired donors, with incorporation or reduction of molecular oxygen > With 2-oxoglutarate as one donor, and incorporation of one atom of oxygen into each donor
Synonyms: (S)-phenoxypropionate/alpha-ketoglutarate-dioxygenase, 2-oxoglutarate-dependent (S)-dichlorprop dioxygenase, alpha-ketoglutarate-dependent (S)-dichlorprop dioxygenase, SdpA
Müller 2006a, Protein: sdpA (Q700X4)
Müller 2006a, Names used: 2-oxoglutarate-dependent (S)-dichlorprop dioxygenase; alpha-ketoglutarate-dependent (S)-dichlorprop dioxygenase; SdpA
Paulin 2010, Protein: sdpA (Q700X4)
Paulin 2010, Names used: SdpA
Westendorf 2002, Protein: sdpA (P83309) [Delftia acidovorans, Delftia acidovorans MC1]
Westendorf 2002, Names used: (S)-phenoxypropionate/alpha-ketoglutarate-dioxygenase [Delftia acidovorans]; SdpA [Delftia acidovorans]
Müller 2006b, Protein: sdpA (Q700X4)
Müller 2006b, Names used: SdpA